ScrR regulon
Streptococcus mutans UA159, RegPrecise 3

Biological process: Sucrose utilization
Effector: Sucrose-6-phosphate
Regulator family: LacI
Regulator locus tag: SMU.1844
Regulog: ScrR - Streptococcaceae
Regulator type: Transcription factor
Regulation mode: repressor
Size: 3 genes in 2 operons
Method: comparative genomics reconstruction; positions are relative to the first gene's start codon

Regulated operons:
Operon scrB-scrR
  Site: TATGTCAATCGTTTTACATA at -112 (score 6.4)
  scrB (SMU.1843): Sucrose-6-phosphate hydrolase (EC 3.2.1.26)
  scrR (SMU.1844): Sucrose utilization regulator ScrR, LacI family
Operon scrA
  Site: TATGTAAAACGATTGACATA at -103 (score 6.4)
  scrA (SMU.1841): Sucrose-specific PTS system, EIIABC component (EC 2.7.1.69)
